MS432
Type: synthetic organic

Targets:
- mitogen-activated protein kinase kinase 1 [MAP2K1] (inhibitor, inhibition; pIC50 5.8; human; PMID 31730343)
- mitogen-activated protein kinase kinase 2 [MAP2K2] (inhibitor, inhibition; pIC50 6.2; human; PMID 31730343)